Organism: Homo sapiens
Source: Exocarta, tissue

Members (1818):
1. 2, A2M, AACS, AARS1, ABCE1, ABCF1, ABCF2, ABCF3, ABHD14B, ABI1, ABI3, ABRAXAS2, ACACA, ACAP1, ACBD3, ACLY, ACO1, ACO2, ACOT7, ACP1, ACSL1, ACSL4, ACTBL2, ACTC1, ACTL6A, ACTN1, ACTR1A, ACTR1B, ACTR2, ACTR3, ACTR5, ADA, ADAM10, ADAR, ADD1, ADGRE5, ADH5, ADK, ADRM1, ADSL, AFG2A, AFG2B, AHCY, AHCYL1, AHCYL2, AHNAK, AIMP1, AIMP2, AKAP12, AKR1B1
2. AKR1C3, AKR7A2, ALCAM, ALDH16A1, ALDH1A1, ALDH7A1, ALDH9A1, ALDOA, ALDOC, ALKBH5, ANAPC7, ANKFY1, ANKRD44, ANP32E, ANPEP, ANXA1, ANXA11, ANXA2, ANXA3, ANXA4, ANXA5, ANXA6, ANXA7, AP1B1, AP1G1, AP1M1, AP2A1, AP2A2, AP2B1, AP2M1, AP2S1, AP3B1, AP5Z1, APAF1, APBB1IP, APOA1, APOBEC3C, APOE, APOH, APOL2, APRT, AQR, ARAF, ARCN1, ARF3, ARF4, ARF5, ARF6, ARHGAP15, ARHGAP26
3. ARHGAP45, ARHGAP9, ARHGDIA, ARHGDIB, ARHGEF1, ARHGEF2, ARHGEF6, ARL1, ARL3, ARL6IP5, ARL8A, ARL8B, ARMC6, ARMC8, ARPC1B, ARPC2, ARPC3, ARPC4, ARPC5, ARPC5L, ARPP19, ASCC3, ASH1L, ASMTL, ASPN, ATG3, ATG7, ATIC, ATL2, ATL3, ATP10D, ATP1A1, ATP1A4, ATP1B1, ATP1B3, ATP2A3, ATP2B4, ATP2C1, ATP5F1A, ATP6AP2, ATP6V0D1, ATP6V1A, ATP6V1B2, ATP6V1E1, ATP6V1G1, ATP6V1H, ATXN10, B2M, BABAM1, BABAM2
4. BANF1, BASP1, BCAP31, BCAS2, BDH2, BLM, BLVRA, BLVRB, BOLA2, BRAT1, BRK1, BSG, BST2, BTAF1, BTK, BUB3, BZW1, C11orf54, C16orf54, C17orf75, C3, C4A, C4B, CAD, CALM1, CALM2, CALM3, CALML3, CALML5, CALR, CAMK2D, CAMK2G, CAMK4, CAND1, CANX, CAP1, CAPG, CAPN1, CAPN2, CAPNS1, CAPZA1, CAPZA2, CAPZB, CARHSP1, CARMIL2, CASP3, CASP6, CAT, CBR1, CBR3
5. CBX1, CBX3, CBX5, CCAR2, CCDC22, CCDC93, CCT2, CCT3, CCT4, CCT5, CCT6A, CCT7, CCT8, CD163, CD1A, CD1B, CD1C, CD2, CD200, CD209, CD247, CD2BP2, CD38, CD3D, CD3E, CD3G, CD4, CD44, CD47, CD48, CD5, CD6, CD63, CD74, CD81, CD82, CD8A, CD8B, CD9, CD99, CDC23, CDC37, CDC42, CDC5L, CDK1, CDK11B, CDK18, CDK2, CDK5, CDK9
6. CELF1, CELF2, CENPV, CFL1, CFL2, CHD1L, CHD4, CHMP4B, CHMP6, CHP1, CHTF18, CHUK, CIP2A, CLC, CLDN1, CLIC1, CLIC2, CLINT1, CLNS1A, CLTA, CLTB, CLTC, CLU, CLUH, CMPK2, CMTR1, CNDP2, CNOT1, CNOT11, CNOT7, CNOT9, CNP, COASY, COG1, COG2, COG3, COG4, COG5, COG6, COG7, COL12A1, COL14A1, COL1A1, COL7A1, COLEC12, COMMD3, COMT, COPA, COPB1, COPB2
7. COPE, COPG1, COPG2, COPS4, COPS5, COPZ1, CORO1A, CORO7, CP, CPNE1, CPNE3, CPSF1, CPSF3, CPSF7, CPVL, CRLF3, CRNKL1, CRNN, CROCC, CRYAA, CRYAB, CRYZ, CSDE1, CSE1L, CSK, CSMD2, CSNK2A1, CSNK2A2, CSNK2B, CSRP2, CSTB, CSTF3, CTBP1, CTNNA1, CTNNA2, CTNND1, CTPS1, CTPS2, CTR9, CTSB, CTSD, CTSG, CTSV, CUL3, CUL4A, CYB5R1, CYB5R3, CYBB, CYFIP1, CYFIP2
8. CYRIA, CYRIB, DAD1, DARS1, DBN1, DBNL, DCAF7, DCK, DCTN1, DCTN2, DCTN3, DDAH2, DDB1, DDOST, DDX1, DDX17, DDX19A, DDX19B, DDX21, DDX39A, DDX39B, DDX3X, DDX4, DDX46, DDX49, DDX5, DDX50, DDX6, DDX60, DECR1, DEF6, DEK, DERA, DGKA, DHFR, DHRS1, DHX15, DHX16, DHX30, DHX9, DIMT1, DIP2B, DIS3, DLG1, DMAP1, DNAAF5, DNAH7, DNAJA1, DNAJA2, DNAJB1
9. DNAJB6, DNAJC13, DNAJC7, DNM1L, DNM2, DNPEP, DNTT, DOCK1, DOCK10, DOCK11, DOCK2, DOCK5, DOCK8, DOK2, DPP4, DPYSL2, DPYSL3, DRG2, DSP, DSTN, DUS3L, DYNC1H1, DYNC1I2, DYNC1LI1, DYNC1LI2, DYNLL1, DYNLRB1, DYNLT1, ECPAS, EDC4, EEF1A1, EEF1B2, EEF1D, EEF1E1, EEF1G, EEF2, EEFSEC, EFCAB5, EFL1, EFTUD2, EGFR, EHD1, EHD2, EHD4, EIF2AK2, EIF2B1, EIF2B2, EIF2B3, EIF2B4, EIF2B5
10. EIF2D, EIF2S1, EIF2S3, EIF3A, EIF3B, EIF3C, EIF3D, EIF3E, EIF3F, EIF3H, EIF3I, EIF3K, EIF3L, EIF3M, EIF4A1, EIF4A2, EIF4A3, EIF4E, EIF6, EIPR1, ELANE, ELAVL1, ELMO1, ELMO2, ELP1, ELP2, ELP3, EMG1, EML3, EML4, ENO1, ENPEP, ENPP3, EPB41, EPB41L2, EPB41L3, EPCAM, EPHX1, EPHX2, EPRS1, EPS15, EPX, ERAP1, ERBIN, ERCC2, ERP29, ESD, ESYT1, ETFA, ETHE1
11. EVL, EXOC1, EXOC2, EXOC3, EXOC3L4, EXOC4, EXOC5, EXOC6, EXOC7, EXOC8, EXOSC3, EXOSC4, EXOSC5, EXOSC6, EXOSC7, EZR, F11R, F13A1, FABP5, FAHD2A, FAM120A, FAM91A1, FAM98B, FANCI, FARSA, FARSB, FAS, FASN, FBL, FBLN2, FBXL12, FBXL8, FBXO2, FBXO22, FBXO45, FBXO6, FCSK, FDPS, FEN1, FERMT3, FES, FGA, FGB, FGD2, FGG, FHL1, FKBP1A, FKBP4, FKBP5, FLII
12. FLNA, FLNB, FLOT1, FLOT2, FMNL1, FMNL2, FN1, FN3KRP, FPGT, FRMPD3, FSCN1, FTH1, FTL, FUBP3, FXR1, FXYD2, FYB1, FYN, G6PD, GAK, GALE, GALK1, GALNT2, GALNT7, GANAB, GARS1, GART, GBP1, GCLM, GCN1, GDI1, GDI2, GEMIN2, GEMIN4, GEMIN5, GET3, GET4, GFPT1, GFUS, GGT1, GID8, GIMAP4, GIMAP8, GLB1, GLG1, GLIPR2, GLMN, GLRX, GLYR1, GMDS
13. GMFG, GMPPA, GMPPB, GMPS, GNA11, GNA13, GNA15, GNAI1, GNAI2, GNAI3, GNAQ, GNAS, GNAT1, GNB1, GNB1L, GNB4, GNE, GNG10, GNG12, GNG2, GNG5, GOLGA2, GOLPH3, GORASP2, GOSR1, GPI, GPR107, GPS1, GPX1, GPX4, GRB2, GRHPR, GRK2, GRK5, GRWD1, GSDMD, GSK3A, GSK3B, GSN, GSPT2, GSR, GSTM3, GSTM5, GSTO1, GSTP1, GTF2B, GTF2I, GTF3C5, GTPBP1, GYS1
14. H1-0, H1-1, H1-10, H1-2, H1-3, H1-4, H1-5, H2AC18, H2AC21, H2AC4, H2AX, H2AZ1, H2BC1, H2BC14, H2BC5, H3C11, H4C4, HAS1, HAT1, HBA2, HBB, HBG1, HBG2, HBS1L, HCFC1, HCK, HDAC1, HDAC2, HDAC6, HDLBP, HEBP2, HECTD3, HELLS, HLA-A, HLA-B, HLA-DPB1, HLA-DQB1, HLA-DRA, HLA-DRB1, HLA-DRB3, HLA-DRB5, HMOX2, HNRNPA0, HNRNPA1, HNRNPA2B1, HNRNPA3, HNRNPC, HNRNPD, HNRNPDL, HNRNPF
15. HNRNPH1, HNRNPH2, HNRNPH3, HNRNPK, HNRNPL, HNRNPM, HNRNPR, HNRNPU, HNRNPUL1, HNRNPUL2, HP, HP1BP3, HPCAL1, HPS6, HPX, HSP90AA1, HSP90AB1, HSP90B1, HSPA12A, HSPA12B, HSPA1A, HSPA1B, HSPA2, HSPA4, HSPA4L, HSPA5, HSPA8, HSPB1, HSPH1, HTATIP2, HTT, HYOU1, IARS1, ICAM1, ICAM3, IDNK, IFI16, IFIT1, IFIT3, IFIT5, IFITM3, IGF2BP3, IGF2R, IGLL5, IGSF8, IKBKB, IKBKG, IL4I1, ILF2, ILF3
16. ILK, ILKAP, IMP3, IMPDH1, IMPDH2, INPP1, INPP4A, INPP5B, INPP5D, INTS1, INTS11, IPO5, IPO8, IQGAP1, IQGAP2, IRAK1BP1, ISY1, ITCH, ITGA2, ITGA4, ITGA5, ITGA6, ITGAL, ITGAM, ITGAV, ITGAX, ITGB1, ITGB2, ITK, ITPA, JAK1, JAK3, JCHAIN, JUP, KARS1, KBTBD11, KCNAB2, KCTD12, KDM1A, KDM6B, KHSRP, KIF13B, KIF15, KIF1B, KIF2A, KIF3B, KIF5B, KIFC1, KLC1, KLC4
17. KPNA1, KPNA4, KPNA6, KPNB1, KRAS, KRIT1, KRR1, LAMA5, LAMP1, LAMP2, LAMTOR4, LANCL1, LAP3, LARP7, LARS1, LAS1L, LAT, LCK, LCMT1, LCP1, LDHA, LDHB, LGALS1, LGALS3BP, LGALS7B, LGALS9B, LIG3, LIME1, LIMS1, LIN7C, LMAN1, LMAN2, LNPEP, LPIN3, LRBA, LRP1, LRRC47, LRRC57, LRRFIP1, LSM2, LSM6, LTF, LTN1, LY75, LYN, LYPLA1, LYPLA2, LYPLAL1, M6PR, MACROH2A1
18. MACROH2A2, MAGOHB, MALT1, MAN2A1, MAP1S, MAP2K1, MAP2K2, MAP2K3, MAP2K4, MAP2K6, MAP2K7, MAP4K4, MAPK1, MAPK3, MAPKAPK2, MARCKS, MARCKSL1, MARS1, MAT2A, MAT2B, MATR3, MBNL1, MCM2, MCM3, MCM4, MCM5, MCM6, MCM7, MDH1, MDN1, MECP2, MED20, MED23, MEMO1, MEN1, METTL13, METTL16, MGMT, MICAL1, MLF2, MLH1, MLST8, MME, MMS19, MNDA, MOB1B, MOB2, MOCS3, MON2, MORC3
19. MOV10, MPO, MPP1, MPST, MRE11, MROH1, MS4A1, MSH2, MSH3, MSH6, MSI2, MSN, MTA2, MTA3, MTHFD1, MTHFD1L, MTOR, MTREX, MVP, MX1, MX2, MYADM, MYBBP1A, MYCBP2, MYD88, MYH10, MYH14, MYH7, MYH9, MYL12B, MYL6, MYO18A, MYO1B, MYO1C, MYO1D, MYO1E, MYO1F, MYO1G, MYO6, MYO9B, NAA10, NAA15, NAA16, NAA50, NACA, NAE1, NAGK, NAMPT, NANS, NAP1L1
20. NAP1L4, NAPA, NAPG, NARS1, NAT10, NAXD, NBEAL2, NCAPD2, NCAPG, NCAPG2, NCBP1, NCBP2, NCF2, NCF4, NCKAP1, NCKAP1L, NCL, NCSTN, NDRG1, NEDD1, NEK7, NEK9, NELFCD, NF1, NFIA, NGLY1, NHERF1, NHLRC2, NIBAN1, NIBAN2, NIT1, NIT2, NMD3, NME1, NMRAL1, NMT1, NOL9, NONO, NOP10, NOP2, NOP56, NOP9, NPEPPS, NPM1, NPM3, NR3C1, NRAS, NSF, NSMCE3, NSUN2
21. NT5E, NTMT1, NTPCR, NUB1, NUBP2, NUCB1, NUDT16L1, NUDT4, NUMA1, NUP160, NUP93, NXF1, OARD1, OAS2, OAS3, OCRL, OGT, OSGEP, OSTF1, OTUB1, OXSR1, P4HB, PA2G4, PABPC1, PADI2, PAF1, PAFAH1B1, PAFAH1B2, PAFAH1B3, PAICS, PANK2, PANK4, PAPSS1, PAPSS2, PARK7, PARP1, PARP10, PARP12, PARP14, PARP4, PARP9, PARVG, PBRM1, PCBP1, PCBP2, PCIF1, PCNA, PCYT2, PDCD10, PDCD4
22. PDCD6IP, PDE12, PDIA3, PDIA4, PDIA6, PDS5A, PDS5B, PDXK, PEBP1, PECAM1, PEF1, PELO, PELP1, PEX3, PFKFB2, PFKL, PFKM, PFKP, PFN1, PFN2, PGAM1, PGD, PGK1, PGK2, PGLS, PGRMC1, PGRMC2, PHB2, PHGDH, PHKA1, PHKA2, PHKB, PI4KA, PICALM, PIK3C2A, PIK3C2B, PIK3C3, PIK3CB, PIK3R1, PIK3R4, PIP4K2A, PIP4K2B, PITHD1, PKM, PLAA, PLCD1, PLCG1, PLCL1, PLEC, PLEK2
23. PLEKHF1, PLEKHF2, PLEKHG4B, PLEKHO2, PLP2, PLXND1, PMM2, PMVK, PNKP, POLB, POLD1, POLD2, POLR1C, POLR2A, POLR2B, POLR2C, POLR2E, POLR2H, POLR2L, POLR3A, POLR3B, POLR3C, POLRMT, POTEE, POU2F2, PPA1, PPA2, PPAT, PPIA, PPIB, PPIE, PPIH, PPIP5K2, PPP1CA, PPP1CB, PPP1CC, PPP2CA, PPP2CB, PPP2R1A, PPP2R1B, PPP2R2A, PPP2R2B, PPP2R2D, PPP2R5E, PPP6R1, PRDX1, PRDX2, PRDX6, PREP, PRKAA1
24. PRKACA, PRKACB, PRKAG1, PRKAR1A, PRKAR2A, PRKD2, PRKDC, PRKRA, PRMT1, PRMT5, PRPF19, PRPF4, PRPF6, PRPF8, PRPH2, PRPS1, PRPS2, PRPSAP1, PRPSAP2, PRSS16, PRSS3, PRXL2A, PSIP1, PSMA1, PSMA2, PSMA3, PSMA4, PSMA5, PSMA6, PSMA7, PSMB1, PSMB10, PSMB11, PSMB2, PSMB3, PSMB4, PSMB5, PSMB6, PSMB7, PSMB8, PSMB9, PSMC1, PSMC2, PSMC3, PSMC4, PSMC5, PSMC6, PSMD1, PSMD10, PSMD11
25. PSMD12, PSMD13, PSMD14, PSMD2, PSMD3, PSMD4, PSMD5, PSMD6, PSMD7, PSMD8, PSMD9, PSME1, PSME2, PSME3, PSME4, PSMG1, PSMG2, PTBP1, PTBP3, PTGES3, PTGFRN, PTGR1, PTK2B, PTK7, PTMA, PTPN1, PTPN2, PTPN6, PTPN7, PTPN9, PTPRA, PTPRC, PTPRCAP, PURA, PURB, PYCR3, PYGB, PYGM, QARS1, QDPR, QNG1, QTRT1, RAB10, RAB11B, RAB11FIP1, RAB13, RAB14, RAB18, RAB1A, RAB1B
26. RAB21, RAB22A, RAB23, RAB25, RAB27A, RAB29, RAB2A, RAB32, RAB34, RAB35, RAB37, RAB3C, RAB4B, RAB5A, RAB5B, RAB5C, RAB6A, RAB6C, RAB7A, RAB8A, RAB8B, RAB9A, RAC1, RAC2, RACK1, RAD23B, RAD50, RAF1, RALA, RALB, RALY, RAN, RANBP1, RANBP10, RANBP9, RANGAP1, RAP1A, RAP1B, RAP2A, RAP2B, RAP2C, RARS1, RASA2, RASA3, RASAL3, RASSF2, RBBP4, RBBP7, RBM14, RBM22
27. RBM39, RBM4, RBX1, RCC1, RCC2, RCL1, RDH14, RDX, RECQL, REEP5, RER1, RFC2, RFC3, RFC4, RFC5, RFTN1, RGS10, RHEB, RHOC, RHOG, RIC8A, RIGI, RIMOC1, RNASEH2A, RNF20, RNF213, RNF40, RNGTT, RNH1, RO60, ROCK1, ROCK2, ROGDI, RP2, RPA1, RPA2, RPIA, RPL10, RPL10A, RPL11, RPL12, RPL13, RPL13A, RPL14, RPL15, RPL17, RPL18, RPL18A, RPL19, RPL21
28. RPL22, RPL23, RPL24, RPL27, RPL27A, RPL28, RPL3, RPL30, RPL31, RPL32, RPL34, RPL35A, RPL36, RPL4, RPL5, RPL6, RPL7, RPL7A, RPL8, RPL9P8, RPLP0, RPLP1, RPLP2, RPN1, RPN2, RPP30, RPS10, RPS11, RPS13, RPS14, RPS15A, RPS16, RPS17, RPS18, RPS2, RPS20, RPS21, RPS23, RPS24, RPS25, RPS26, RPS27, RPS27L, RPS28, RPS3, RPS3A, RPS4X, RPS5, RPS6, RPS6KA1
29. RPS6KA3, RPS6KA4, RPS6KA5, RPS7, RPS8, RPS9, RPSA, RPTOR, RRAGB, RRAGD, RRAS, RRAS2, RRM1, RSL1D1, RSU1, RTCB, RTN3, RTN4, RTRAF, RUVBL1, RUVBL2, S100A11, S100A14, S100A16, S100A6, SAMD9, SAMD9L, SAMHD1, SAP18, SAR1A, SARS1, SART3, SATB1, SBF1, SCAMP1, SCAMP2, SCAMP3, SCAMP4, SCARB2, SCFD1, SCRIB, SDCBP, SEC13, SEC22B, SEC23A, SEC23B, SEC24B, SEH1L, SERPINA1, SERPINA3
30. SERPINB1, SERPINC1, SERPINH1, SF3A1, SF3A3, SF3B1, SF3B2, SF3B3, SF3B6, SFN, SFPQ, SGTA, SH2D1A, SH3BGRL, SH3BGRL3, SHMT1, SHMT2, SHROOM1, SIGIRR, SIGLEC1, SIT1, SKAP1, SKIC2, SKIC3, SKIC8, SKP1, SLAMF1, SLC1A4, SLC25A11, SLC25A31, SLC29A1, SLC34A1, SLC3A2, SLC44A1, SLC44A2, SLFN11, SLFN5, SMAD2, SMARCA4, SMARCA5, SMARCB1, SMARCC1, SMARCC2, SMARCD1, SMARCD2, SMARCE1, SMC1A, SMC2, SMC3, SMC4
31. SMCHD1, SMN1, SMU1, SNAP23, SNAP29, SND1, SNRNP200, SNRNP40, SNRNP70, SNRPA1, SNRPB, SNRPB2, SNRPD3, SNRPE, SNRPF, SNU13, SNX1, SNX17, SNX2, SNX27, SNX5, SNX6, SOD1, SON, SPG11, SPG21, SPN, SPR, SPTAN1, SPTBN1, SQSTM1, SRI, SRM, SRP14, SRP54, SRP68, SRP72, SRRT, SRSF1, SRSF3, SRSF7, SRSF9, SSRP1, ST13, STARD9, STAT1, STAT2, STAT3, STAT5A, STAT6
32. STK17B, STK38L, STK39, STK4, STMN1, STOM, STRAP, STUB1, STX10, STX12, STX4, STX6, STX7, STXBP2, STXBP3, SUB1, SUGT1, SULT1A1, SUPT16H, SWAP70, SYK, SYMPK, SYNCRIP, SYNE2, SYNGR2, SYNRG, SYPL1, SYTL1, TAGLN2, TALDO1, TAOK3, TAP1, TAPBP, TARBP1, TARDBP, TARS1, TARS3, TBC1D1, TBC1D24, TBCB, TBCD, TBCE, TBK1, TBL1XR1, TCAF1, TCP1, TELO2, TEP1, TEX10, TF
33. TFRC, TGFBI, TGFBRAP1, TGM2, TGOLN2, THEMIS, THEMIS2, THNSL2, THOC1, THOC2, THOC6, THOC7, THY1, THYN1, TIAL1, TKT, TLN1, TMED10, TMED2, TMED4, TMED7, TMED9, TMEM109, TMF1, TMX1, TNFAIP2, TNPO1, TNPO2, TOMM34, TOP1, TOP2A, TOP2B, TP53RK, TPI1, TPM3, TPP1, TPP2, TRADD, TRAF1, TRAPPC10, TRAPPC11, TRAPPC12, TRAPPC13, TRAPPC3, TRAPPC4, TRAPPC5, TRAPPC8, TRAPPC9, TRAT1, TRIM16
34. TRIM21, TRIM25, TRIM28, TRIM38, TRIM56, TRIM65, TRIP13, TRMT112, TRMT1L, TRMT61A, TRRAP, TRUB1, TSR1, TTC21B, TTC27, TTC7A, TTI1, TTI2, TTLL12, TUBA1A, TUBA1C, TUBA4A, TUBAL3, TUBB, TUBB2A, TUBB2B, TUBB3, TUBB4A, TUBB4B, TUBB6, TUBB8, TUBG1, TUBGCP2, TUBGCP3, TUBGCP4, TWF1, TXN, TXNL1, TYMP, U2AF1, UAP1L1, UBA1, UBA2, UBA6, UBA7, UBASH3B, UBC, UBE2M, UBE3B, UBE3C
35. UBE4A, UBE4B, UBQLN2, UBQLN4, UBR4, UBXN1, UCHL5, UFL1, UGDH, UGP2, UHRF1, UMPS, UNC119B, UNC13C, UNC45A, UPF1, USO1, USP11, USP15, USP24, USP39, USP4, USP49, USP5, USP7, USP9X, UTS2, VAC14, VAMP2, VAMP3, VAMP7, VAMP8, VAPA, VAPB, VARS1, VASP, VAT1, VAV1, VCL, VCP, VCPIP1, VDAC1, VIM, VPS11, VPS16, VPS18, VPS26A, VPS26C, VPS28, VPS29
36. VPS33A, VPS33B, VPS35, VPS35L, VPS37B, VPS39, VPS41, VPS45, VPS4A, VPS4B, VPS51, VPS52, VPS53, VPS8, VRK1, VTA1, VTI1A, VTI1B, VTN, VWF, WARS1, WASF2, WASHC4, WASHC5, WDFY1, WDFY4, WDR1, WDR11, WDR18, WDR26, WDR37, WDR44, WDR5, WDR7, WDR70, WDR77, WDR82, WDTC1, WRNIP1, XAB2, XPNPEP1, XPO1, XPO4, XPO5, XPO6, XPO7, XPOT, XRCC5, XRCC6, XYLB
37. YARS1, YBX1, YES1, YWHAB, YWHAE, YWHAG, YWHAH, YWHAQ, YWHAZ, ZAP70, ZC3HAV1, ZC3HAV1L, ZC4H2, ZKSCAN5, ZNF185, ZNF326, ZW10, ZZEF1

Category: Thymus